Organism: Desulfovibrio magneticus RS-1
Source: RegPrecise 3
Regulator type: Transcription factor
Size: 20 genes in 4 operons
Method: comparative genomics reconstruction; positions are relative to the first gene's start codon

Regulated operons:
Operon DMR_06420-DMR_06410-DMR_06400-DMR_06390-DMR_06380
  Site: ACTCCATTATTGCTGGATC at -188 (score 4.4)
  DMR_06420: Flp pilus assembly protein, pilin Flp
  DMR_06410: Flp pilus assembly protein, pilin Flp
  DMR_06400: Flp pilus assembly protein, pilin Flp
  DMR_06390: Flp pilus assembly protein, pilin Flp
  DMR_06380: Flp pilus assembly protein, pilin Flp
Operon DMR_06420-DMR_06410-DMR_06400-DMR_06390-DMR_06380
  Site: ACTCCATTATTGCTGGATC at -188 (score 4.4)
  DMR_06420: Flp/Fap pilin component family protein
  DMR_06410: Flp/Fap pilin component family protein
  DMR_06400: Flp/Fap pilin component family protein
  DMR_06390: Flp/Fap pilin component family protein
  DMR_06380: Flp/Fap pilin component family protein
Operon DMR_33750-DMR_33760-DMR_33770-DMR_33780
  Site: AGTCCACGATTGCTGGAAC at -119 (score 4.1)
  DMR_33750: hypothetical protein
  DMR_33760: hypothetical protein
  DMR_33770: hypothetical protein
  DMR_33780: hypothetical protein
Operon DMR_33740-DMR_33730-DMR_33720-DMR_33710-bcp-DMR_33690
  Site: GTTCCAGCAATCGTGGACT at -76 (score 4.1)
  DMR_33740: hypothetical protein
  DMR_33730: two-component hybrid sensor and regulator
  DMR_33720: hypothetical protein
  DMR_33710: putative transglycosylase
  bcp (DMR_33700): putative peroxiredoxin
  DMR_33690: hypothetical protein

Regulon: DVU2114 regulon
Regulator family: Fis
Regulator locus tag: DMR_33870
Regulog: DVU2114 - Desulfovibrionales
